Tricarboxylic acid (TCA) cycle

Organism: Theileria parva Muguga
Source: Library of Apicomplexan Metabolic Pathways (LAMP)

Tricarboxylic acid cycle also called citrate cycle and Krebs cycle is the third step in aerobic respiration. In eukaryotes, this process takes place in the mitochondrial matrix. It utilises acetyl-CoA from pyruvate oxidation or fatty acid/protein degradation as substrate. In addition, each cycle utilises 2 H2O molecules and generates CO2 and coenzyme-A. This is a cycle of eight enzymes catalysing nine reactions where oxaloacetate, which reacts with acetyl-CoA in the first step, is replenished in the last step. The reverse of this cycle called reverse or reductive Krebs cycle also occurs in some bacteria which utilises CO2 and H2O to synthesise carbon compounds.
Genes for all the enzymes of this pathway are present in the Piroplasma genomes. It has been demonstrated that the TCA cycle is not involved in the energy generation at least in the intracellular schizont stage of Theileria parva. The enzyme assays carried out by Kiama et al showed that the activities of most of the enzymes of TCA cycle are extremely low (0.3 – 1.6 nmol/min/mg protein). The higher activities were seen with malate dehydrogenase (both malate oxidation (55.7 nmol/min/mg protein) and oxaloacetate reduction (15.5 nmol/min/mg protein)), fumarase (23.6 nmol/min/mg protein) and succinate dehydrogenase (6.1 nmol/min/mg protein). This suggests that only a branch of TCA cycle is active in the schizont stage [1]. The anaplerotic reactions in the pyruvate metabolism pathway lead to increased synthesis of oxaloacetate. Therefore, the enzymes malate dehydrogenase, fumerase and succinate dehydrogenase will operate in the reverse direction of TCA cycle, synthesising succinate. This may be due to the accumulation of oxaloacetate. It was also speculated that succinate might not be the end product and the formation of succinate is coupled to electron transport chain and pyrimidine synthesis as in Plasmodium falciparum. The investigations with radio-labelled substrates and enzyme assays in uninfected erythrocytes, erythrocytes infected with Babesia rodhaini and freed parasites also demonstrated the absence of complete TCA cycle. Incorporation of 14C-labelled fumarate and malate and high levels of malate dehydrogenase were also observed in B. rodhaini. There was no evidence of either succinate synthesis or metabolism observed with radio-labelling. In addition, the activity of succinate dehydrogenase enzyme was not detectable. This study also suggested that the pathway from oxaloacetate to 2-oxoglutarate generation is functional [2]. Despite the presence of all enzymes of TCA cycle in P. falciparum, functional pathway is absent at least in the asexual stages. Therefore, Plasmodium does not require TCA cycle for energy generation [3] and depends on glycolysis and fermentation alone for energy needs [4]. The evidence above suggests the same for asexual stages of Piroplasms. The need for functional TCA cycle in the vector stages of Piroplasma and Plamodia is not yet known.

Sources and fates of metabolites:
- substrate CoA, from CoA biosynthesis
- product Malate, used in Host
- substrate Glutamate, from Glutamate metabolism
- product Acetyl-CoA, used in Pyruvate metabolism
- substrate 2-oxoglutarate, from Pyruvate metabolism

Enzymes:
- Isocitrate dehydrogenase; EC Number: 1.1.1.42; Gene id: TP04_0620
- Malate:quinone oxidoreductase; EC Number: 1.1.5.4; Gene id: TP03_0758
- Oxoglutarate dehydrogenase E1 subunit (part of oxoglutarate dehydrogenase complex); EC Number: 1.2.4.2; Gene id: TP03_0124
- Succinate dehydrogenase; EC Number: 1.3.99.1; Gene id: TP01_0210
- Succinate dehydrogenase; EC Number: 1.3.99.1; Gene id: TP03_0230
- Dihydrolipoamide dehydrogenase (part of oxoglutarate dehydrogenase complex); EC Number: 1.8.1.4; Gene id: TP03_0227
- Dihydrolipoamide S-succinyl transferase (part of oxoglutarate dehydrogenase complex); EC Number: 2.3.1.61; Gene id: TP01_0262
- Citrate (si)-synthase; EC Number: 2.3.3.1; Gene id: TP02_0666
- Fumarate hydratase; EC Number: 4.2.1.2; Gene id: TP03_0078
- Aconitate hydratase; EC Number: 4.2.1.3; Gene id: TP01_1050
- Succinate-CoA ligase; EC Number: 6.2.1.4; Gene id: TP04_0660
- Succinate-CoA ligase; EC Number: 6.2.1.5; Gene id: TP01_0677
- Oxoglutarate/malate translocator; EC Number: none; Gene id: TP02_0450
- Acetyl-CoA transporter; EC Number: none; Gene id: TP03_0258
- Mitochondrial carrier protein; EC Number: none; Gene id: TP03_0359
